Reactions and enzymes of one metabolic pathway
- endo-cleaving rubber dioxygenase (EC 1.13.11.87): cis-1,4-polyisoprene + dioxygen = (4Z,8Z,12Z,16Z,20Z,24Z)-4,8,12,16,20,24-hexamethyl-28-oxononacosa-4,8,12,16,20,24-hexaenal + (4Z,8Z,12Z,16Z,20Z)-4,8,12,16,20-pentamethyl-24-oxopentacosa-4,8,12,16,20-pentaenal + (4Z,8Z,12Z,16Z)-4,8,12,16-tetramethyl-20-oxohenicosa-4,8,12,16-tetraenal + (4Z,8Z,12Z)-4,8,12-trimethyl-16-oxoheptadeca-4,8,12-trienal
   note: natural substrates, generic, polymer
   ids: MetaCyc RXN-19030
Gene names in square brackets are Swiss-Prot proteins with that EC number.

Pathway: rubber degradation II (MetaCyc pathway; reactions matched in BKMS-react)